Reaction: D-xylose (MNXM169454) = C00181_biomass (MNXM496859)
Not balanced or not checked.

The same reaction in each source database:
- ModelSEED: Xylose = C00181_biomass

Names: Bc5

Source identifiers: ModelSEED rxn31641
MetaNetX MNXR179956
